Reaction: 2 NADP(+) (MNXM5) + nocardicin A (MNXM736791) + 3 H2O (WATER) = nocardicin C (MNXM64823) + 2 O2 (MNXM735438) + 2 NADPH (MNXM738702)
Mass and charge balanced.
Compounds:
- NADP(+) (MNXM5; chebi:58349), C21H25N7O17P3, charge -3, SMILES NC(=O)C1=CC=C[N+]([C@@H]2O[C@H](COP(=O)([O-])OP(=O)([O-])OC[C@H]3O[C@@H](N4C=NC5=C4N=CN=C5N)[C@H](OP(=O)([O-])[O-])[C@@H]3O)[C@@H](O)[C@H]2O)=C1
- nocardicin A (MNXM736791; chebi:77658), C23H22N4O9, charge -2, SMILES [NH3+][C@H](CCOC1=CC=C(/C(=N/[O-])C(=O)N[C@H]2CN([C@@H](C(=O)[O-])C3=CC=C(O)C=C3)C2=O)C=C1)C(=O)[O-]
- H2O (WATER; mnx:WATER), H2O, charge 0, SMILES [H]O[H]
- nocardicin C (MNXM64823; chebi:131948), C23H26N4O8, charge 0, SMILES [NH3+][C@@H](C(=O)N[C@H]1CN([C@@H](C(=O)[O-])C2=CC=C(O)C=C2)C1=O)C1=CC=C(OCC[C@@H]([NH3+])C(=O)[O-])C=C1
- O2 (MNXM735438; chebi:15379), O2, charge 0, SMILES O=O
- NADPH (MNXM738702; chebi:57783), C21H26N7O17P3, charge -4, SMILES NC(=O)C1=CN([C@@H]2O[C@H](COP(=O)([O-])OP(=O)([O-])OC[C@H]3O[C@@H](N4C=NC5=C4N=CN=C5N)[C@H](OP(=O)([O-])[O-])[C@@H]3O)[C@@H](O)[C@H]2O)C=CC1

The same reaction in each source database:
- KEGG: Nocardicin C + 2 NADPH + 2 H+ + 2 Oxygen <=> Nocardicin A + 2 NADP+ + 3 H2O

Names: nocardicin-C,NADPH:oxygen oxidoreductase
EC numbers: 1.14.13.-
Source identifiers: KEGG R10882
MetaNetX MNXR114194
